Cyp17a1, cytochrome P450, family 17, subfamily a, polypeptide 1 (Mus musculus)
============================================================

Lipid-related gene in the LIPID MAPS Proteome Database (LMP001063). Gene ID 13074. UniProt P27786.

Synonyms: Cyp17; p450c17
Map Location: 19 C3 19 38.97 cM
EC Number: 1.14.99.9
Catalytic Activity: 17-alpha-hydroxyprogesterone = androst-4-ene- 3,17-dione + acetaldehyde.
Catalytic Activity: A C(21)-steroid + (reduced NADPH--hemoprotein reductase) + O(2) = a 17-alpha-hydroxy-C(21)-steroid + (oxidized NADPH--hemoprotein reductase) + H(2)O.
Cofactor: Name=heme; Xref=ChEBI:CHEBI:30413; Evidence={ECO:0000250};
Enzyme Regulation: Regulated predominantly by intracellular cAMP levels.
Function: Conversion of pregnenolone and progesterone to their 17- alpha-hydroxylated products and subsequently to dehydroepiandrosterone (DHEA) and androstenedione. Catalyzes both the 17-alpha-hydroxylation and the 17,20-lyase reaction. Involved in sexual development during fetal life and at puberty.
Pathway: Lipid metabolism; steroid biosynthesis.
Similarity: Belongs to the cytochrome P450 family. {ECO:0000305}.
Subcellular Location: Membrane {ECO:0000305}.
KEGG pathways: Ovarian steroidogenesis; Prolactin signaling pathway; Steroid hormone biosynthesis
GO function: 17-alpha-hydroxyprogesterone aldolase activity (IEA); heme binding (ISS); iron ion binding (IEA); steroid 17-alpha-monooxygenase activity (IDA)
GO process: adrenal gland development (IEA); biphenyl metabolic process (IEA); cellular response to antibiotic (IEA); cellular response to gonadotropin stimulus (IEA); cellular response to lipopolysaccharide (IEA); dibenzo-p-dioxin metabolic process (IEA); glucocorticoid biosynthetic process (IDA); hippocampus development (IEA); hormone biosynthetic process (ISS); Leydig cell differentiation (IEA); ovulation (IEA); phenol-containing compound metabolic process (IEA); phthalate metabolic process (IEA); positive regulation of steroid hormone biosynthetic process (IEA); progesterone metabolic process (ISS); response to acetate (IEA); response to cAMP (IEA); response to cytokine (IEA); response to drug (IEA); response to fungicide (IEA); response to herbicide (IEA); response to insecticide (IEA); response to ionizing radiation (IEA); response to methylmercury (IEA); response to nutrient levels (IEA); response to retinoic acid (IEA); response to steroid hormone (IEA); steroid metabolic process (ISS)
GO component: axon (IDA); endoplasmic reticulum (IEA); membrane (IEA); mitochondrion (IDA); neuronal cell body (IDA)
Domains: Cytochrome P450; Cytochrome P450, E-class, group I; Cytochrome P450, conserved site